Recreated RAS signaling pathway
KNeXT: a NetworkX-based topologically relevant KEGG parser. Everest Uriel Castaneda, et al. Front Genet. 2024;15(NA). PMC10896898, F3

Recreated RAS signaling pathway. KEGG’s hsa04014 pathway image recreated. We reformatted the graph to undirected edges and emphasized the two connected components, in grey background, and the two neighborhoods, highlighted in red, we will be investigating. Genes are colored in green while compounds are in dark blue

Text mining of the figure suggests these Homo sapiens genes: TIAM1, GRB2, SOS1, RASGRF1, RALGDS, RIN1, RASSF1, MST1, RHO, TBK1, CDC42
